A KEGG ortholog group

The ortholog described above: germ cell-specific gene 1 protein
KEGG ortholog K28850
Symbol: GSG1

Genes in model organisms:
Homo sapiens (human): GSG1
Rattus norvegicus (rat): Gsg1
